EC 2.7.10.1: receptor protein-tyrosine kinase (BRENDA) (part 8 of 17)

Roskoski, R.Jr. Structure and regulation of Kit protein-tyrosine kinase - the stem cell factor receptor (2005), Biochem. Biophys. Res. Commun., 338, 1307-1315.
Organisms: Homo sapiens
Reaction and mechanism: ATP + a [protein]-L-tyrosine = ADP + a [protein]-L-tyrosine phosphate (active site structure, activation mechanism)
Natural substrates and products: ATP + a [protein]-L-tyrosine -> ADP + a [protein]-L-tyrosine phosphate (stem cell factor and Kit receptor are essential playing important roles in e.g. gametogenesis, hematopoiesis, mast cell development and function, and melanogenesis, complete absence is lethal, enzyme deficiencies lead to defects in white and red blood cell production, to hypopigmentation, and to sterility, Kit receptor signaling regulation by autophosphorylation and dephosphorylation via a phosphatase, regulation mechanism, overview)
Substrates and products: ATP + a [protein]-L-tyrosine -> ADP + a [protein]-L-tyrosine phosphate
Cofactors: ATP (as MgATP2-, binding structure of ATP and product ADP)
Metals and ions: Mg2+ (as MgATP2-)
Activators (+): activation mechanism, overview; stem cell factor (soluble and membrane-bound glycoprotein, activating ligand of the stem cell receptor i.e. the Kit protein-tyrosine kinase, stem cell factor ligand binding induces receptor dimerization and tyrosine kinase activation)
Inhibitors (-): enzyme inhibition by the juxtamembrane domain in cis by maintaining the control alphaC-helix and the activation loop in their active conformations, the juxtamembrane also inhibits receptor dimerization; STI-571 (specific protein-tyrosine kinase inhibitor binds to an inactive Kit receptor form, utilized in tumor treatment, binding structure)
Localisation: membrane
Source tissue: embryo; embryonic stem cell
Post-translational modification: phosphoprotein (tyrosine autophosphorylation of the Kit receptor activated by stem cell factor ligand binding and subsequent dimerization, Kit receptor signaling regulation by autophosphorylation and dephosphorylation via a phosphatase)
Variants: gain-of-function mutations of Kit receptor are associated with several neoplasms including acute myelogenous leukemia, gastrointestinal stromal tumors, mastocytomas, and nasal T-cell lymphomas, mutations and associated tumor types, overview
Subunits: dimer (activated Kit receptor); the Kit receptor consists of an extracellular domain, a transmembrane segment, a juxtamembrane segment, and a protein kinase domain with an insert of about 80 amino acid residues, structure-function analysis, stem cell factor ligand binding induces receptor dimerization and tyrosine kinase activation
Application: pharmacology (the enzyme is a target for anticancer drugs, such as STI-571)
Names used: KIT; Kit protein-tyrosine kinase; stem cell receptor

Randi, A.S.; Sancovich, H.A.; Ferramola de Sancovich, A.M.; Loaiza, A.; Kolliker Frers, R.A.; Spinelli, F.; Kleiman de Pisarev, D.L. Effect of in vivo administered hexachlorobenzene on epidermal growth factor receptor levels, protein tyrosine kinase activity, and phosphotyrosine content in rat liver (2003), Biochem. Pharmacol., 65, 1495-1506.
Organisms: Rattus norvegicus
Protein: female Wistar rats
Natural substrates and products: ATP + a [protein]-L-tyrosine -> ADP + a [protein]-L-tyrosine phosphate
Substrates and products: ATP + a [protein]-L-tyrosine -> ADP + a [protein]-L-tyrosine phosphate (substrates are membrane and cytosolic proteins); ATP + poly-(Glu-Tyr) -> ADP + poly-(Glu-Tyr) phosphate (product: Tyr-phosphate)
Cofactors: ATP
Activators (+): hexachlorobenzene (increases after in vivo administration the total epidermal growth factor receptor content and decreases the plasma membrane epidermal growth factor receptor content compared to untreated rats, higher enzyme activity at low doses, reduced enzyme activity at higher doses of hexachlorobenzene)
Inhibitors (-): hexachlorobenzene (increases after in vivo administration the total epidermal growth factor receptor content and decreases the plasma membrane epidermal growth factor receptor content compared to untreated rats, higher enzyme activity at low doses of 1 mg per kg body weight, reduced enzyme activity at higher doses of 100 mg hexachlorobenzene per kg body weight and above, chronic treatment induces a down-regulation of epidermal growth factor receptor and increases the EGFR-tyrosine kinase activity in the microsomal fraction)
Localisation: microsome; plasma membrane
Source tissue: liver
pH optimum: 7 (assay at)
Temperature optimum: 30 °C (assay at)
Names used: EGFR-tyrosine kinase; epidermal growth factor receptor; Protein tyrosine kinase; PTK

Holland, W.; Morrison, T.; Chang, Y.; Wiernsperger, N.; Stith, B.J. Metformin (Glucophage) inhibits tyrosine phosphatase activity to stimulate the insulin receptor tyrosine kinase (2004), Biochem. Pharmacol., 67, 2081-2091.
Organisms: Homo sapiens, Xenopus laevis
Natural substrates and products: ATP + a [protein]-L-tyrosine -> ADP + a [protein]-L-tyrosine phosphate [Homo sapiens, Xenopus laevis]
Substrates and products: ATP + insulin receptor substrate 1-L-tyrosine -> ADP + insulin receptor substrate 1-L-tyrosine phosphate (peptide derived from the regulatory domain of insulin receptor) [Homo sapiens]; autophosphorylation of the insulin receptor via its protein tyrosine kinase activity, regulation mechanism [Homo sapiens, Xenopus laevis]
Cofactors: ATP [Homo sapiens]
Metals and ions: Mg2+ [Homo sapiens]; Mn2+ [Homo sapiens]
Activators (+): metformin (i.e. N,N-dimethylbiguanide or N,N-dimethylimidodicarbonimidic diamide, activates the insulin receptor tyrosine kinase by phosphorylation at Tyr1150 and Tyr1151, and indirectly via inhibition of protein tyrosine phosphatase 1B, metformin does not alter the order of substrate phosphorylation by the insulin receptor tyrosine kinase) [Homo sapiens]; metformin (i.e. N,N-dimethylbiguanide or N,N-dimethylimidodicarbonimidic diamide, activates the insulin receptor tyrosine kinase by phosphorylation, and indirectly via inhibition of protein tyrosine phosphatase, metformin does not alter the order of substrate phosphorylation by the insulin receptor tyrosine kinase) [Xenopus laevis]; activation of the insulin receptor by phosphorylation via its tyrosine kinase activity [Homo sapiens, Xenopus laevis]
Inhibitors (-): inhibition of the insulin receptor tyrosine kinase and insulin action by dephosphorylation at Tyr1150 and Tyr1151 via protein tyrosine phosphatase 1B [Homo sapiens]; inhibition of the insulin receptor tyrosine kinase and insulin action by dephosphorylation [Xenopus laevis]
Localisation: membrane [Homo sapiens, Xenopus laevis]
Source tissue: oocyte (stage IV) [Xenopus laevis]
Post-translational modification: phosphoprotein (autophosphorylation of the insulin receptor via its protein tyrosine kinase activity, metformin activates the insulin receptor tyrosine kinase by phosphorylation at Tyr1150 and Tyr1151) [Homo sapiens, Xenopus laevis]
pH optimum: 7.4 (assay at) [Homo sapiens]
Names used: insulin receptor kinase [Homo sapiens, Xenopus laevis]; insulin receptor tyrosine kinase [Homo sapiens, Xenopus laevis]

Lee, L.T.; Huang, Y.T.; Hwang, J.J.; Lee, A.Y.; Ke, F.C.; Huang, C.J.; Kandaswami, C.; Lee, P.P.; Lee, M.T. Transinactivation of the epidermal growth factor receptor tyrosine kinase and focal adhesion kinase phosphorylation by dietary flavonoids: effect on invasive potential of human carcinoma cells (2004), Biochem. Pharmacol., 67, 2103-2114.
Organisms: Homo sapiens
Natural substrates and products: enzyme transactivation stimulates cell migration and the subsequent activation of downstream signaling pathways
Cofactors: ATP
Activators (+): Epidermal growth factor (activates the tyrosine kinase activity of the epidermal growth factor receptor promoting cell growth)
Inhibitors (-): luteolin (dietary flavonoid, transinactivation of epidermal growth factor receptor tyrosine kinase and blocking of downstream signaling pathways activation, and cell migration in MiaPaCa-2 cells); quercetin (dietary flavonoid, transinactivation of epidermal growth factor receptor tyrosine kinase and blocking of downstream signaling pathways activation, and cell migration in MiaPaCa-2 cells); wogonin (slight inhibitory effect on epidermal growth factor receptor tyrosine kinase)
Localisation: membrane
Source tissue: A-431 cell (skin tumor cell line); MiaPaCa-2 cell (pancreas tumor cell line)
Post-translational modification: phosphoprotein (EGFR tyrosine kinase is activated by tyrosine phosphorylation, and the activated enzyme stimulates phosphorylation of diverse cellular proteins, overview)
pH optimum: 7.4 (assay at)
Temperature optimum: 22 °C (assay at room temperature)
Names used: EGFR tyrosine kinase; epidermal growth factor receptor tyrosine kinase

Sheth, P.R.; Watowich, S.J. Oligomerization-induced differential dephosphorylation of c-Met receptor tyrosine kinase (2005), Biochemistry, 44, 10984-10993.
Organisms: Homo sapiens
Metals and ions: Mg2+; Mn2+
KM: enzyme dephosphorylation kinetics
Post-translational modification: phosphoprotein (enzyme performs autophosphorylation, ligand-dependent, activation by phosphorylation at tyrosine residues of the enzyme, enzyme oligomerization induced enzyme dephosphorylation by protein tyrosine phosphatase leading to inactivation of the protein tyrosine kinase, dephosphorylation kinetics, phosphorylation level of recombinant His-tagged enzyme domain constructs, overview)
Subunits: dimer (2 * 60000, recombinant His-tagged transmembrane and cytoplasmic domain construct of c-Met receptor tyrosine kinase, SDS-PAGE); monomer (1 * 44000, recombinant cytoplasmic domain cytoMet of c-Met receptor tyrosine kinase, SDS-PAGE); domain organization, oligomerization induced enzyme dephosphorylation by protein tyrosine phosphatase leading to inactivation of the protein tyrosine kinase
Molecular weight: 44000 Da (1 * 44000, recombinant cytoplasmic domain cytoMet of c-Met receptor tyrosine kinase, SDS-PAGE); 60000 Da (2 * 60000, recombinant His-tagged transmembrane and cytoplasmic domain construct of c-Met receptor tyrosine kinase, SDS-PAGE)
Cloning: expression of His-tagged cytoplasmic domain of c-Met receptor tyrosine kinase and a His-tagged transmembrane and cytoplasmic domain construct in Spodoptera frugiperda Sf9 cells via baculovirus infection system, overview
Purification: recombinant His-tagged enzyme domain constructs from Sf9 insect cells by nickel affinity chromatography to about 90% homogeneity
Names used: c-Met receptor tyrosine kinase; c-Met RTK

Wang, H.; Kruszewski, A.; Brautigan, D.L. Cellular chromium enhances activation of insulin receptor kinase (2005), Biochemistry, 44, 8167-8175.
Organisms: Homo sapiens
Natural substrates and products: the insulin receptor tyrosine kinase performs insulin-induced autophosphorylation, regulatory dephosphorylation by protein tyrosine phosphatase PTP1B
Substrates and products: ATP + KKHTDDGYMPMSPGVA -> ADP + KKHTDDGY-phosphate-MPMSPGVA (commercial peptide substrate); ATP + KKSRGDYMTMQIG -> ADP + KKSRGDY-phosphate-MTMQIG (commercial peptide substrate)
Cofactors: ATP
Metals and ions: Cr3+ (activates insulin receptor tyrosine phosphorylation in vivo); Mg2+; Mn2+
Activators (+): Insulin (activates enzyme tyrosine autophosphorylation)
Localisation: plasma membrane
Post-translational modification: phosphoprotein (tyrosine autophosphorylation of the insulin receptor kinase induced by insulin binding, also in vivo tyrosine autophosphorylation in recombinant CHO cells after addition of insulin, dephosphorylation by protein tyrosine phosphatase PTP1B)
pH optimum: 7.5 (assay at)
Temperature optimum: 30 °C (assay at)
Cloning: expression of insulin receptor kinase in CHO cells as GST-fusion protein
Names used: insulin receptor kinase; IR kinase

Ruschel, A.; Ullrich, A. Protein tyrosine kinase Syk modulates EGFR signalling in human mammary epithelial cells (2004), Cell. Signal., 16, 1249-1261.
Organisms: Homo sapiens
Natural substrates and products: ATP + a [protein]-L-tyrosine -> ADP + a [protein]-L-tyrosine phosphate (phosphorylation of downstream signalling proteins); downregulation of endogenous Syk non-receptor tyrosine protein kinase expression in mammary endothelial cells enhances the ligand-induced activity of the epidermal growth factor receptor, but not of closely related human epidermal growth factor receptors HER2 and HER3, EGFR has a regulatory feedback effect on Syk, enzyme deregulation is associated with pathophysiological disorders such as cancer, regulation in vivo overview
Substrates and products: ATP + a [protein]-L-tyrosine -> ADP + a [protein]-L-tyrosine phosphate; EGFR performs autophosphorylation
Cofactors: ATP
Metals and ions: Mg2+
Activators (+): downregulation of endogenous Syk non-receptor tyrosine protein kinase expression in mammary endothelial cells enhances the ligand-induced activity of the epidermal growth factor receptor, but not of closely related human epidermal growth factor receptors HER2 and HER3, autophosphorylation inhibits EGFR, which is activated by Syk
Localisation: membrane
Source tissue: breast; epithelial cell (mammary gland); epithelium; mammary gland (epithelial cells); MCF-10A cell (mammary epithelial cells)
Post-translational modification: phosphoprotein (EGFR performs autophosphorylation, which is activated by non-receptor protein tyrosine kinase Syk)
Subunits: x * 180000, EGFR, SDS-PAGE
Molecular weight: 180000 Da (x * 180000, EGFR, SDS-PAGE)
Names used: Egfr; epidermal growth factor receptor

Asano, T.; Nakamura, H.; Uehara, Y.; Yamamoto, Y. Design, synthesis, and biological evaluation of aminoboronic acids as growth-factor receptor inhibitors of EGFR and VEGFR-1 tyrosine kinases (2004), ChemBioChem, 5, 483-490.
Organisms: Homo sapiens
Natural substrates and products: ATP + [endothelial growth-factor]-L-tyrosine -> ADP + [endothelial growth-factor]-L-tyrosine phosphate (EGFR tyrosine kinase); ATP + [vascular endothelial growth-factor-1]-L-tyrosine -> ADP + [vascular endothelial growth-factor-1]-L-tyrosine phosphate (VEGFR-1 tyrosine kinase)
Cofactors: ATP
Metals and ions: Mg2+; Mn2+
Activators (+): angiotensin II
Inhibitors (-): 3-(N-3-carboxyphenylaminomethyl)-phenylboronic acid (inhibition of EGFR tyrosine kinase); 4-(2',5'-dihydroxybenzylamino)phenylboronic acid (inhibition of EGFR tyrosine kinase); 4-(N-3-carboxyphenylaminomethyl)-phenylboronic acid (inhibition of EGFR tyrosine kinase); 4-methoxy-3-((2'-methoxybenzylamino)methyl)phenylboronic acid (inhibition of EGFR tyrosine kinase); 5-(4-(dihydroxyboranyl)benzylamino)-2-hydroxybenzoic acid (inhibition of EGFR tyrosine kinase); active pharmacophore 1 (derivative of lavendustin A, inhibition of EGFR tyrosine kinase); inhibitory potency of diverse aminoboronic acids, e.g. no inhibition of EGFR tyrosine kinase by 3-(2,5-dihydroxybenzylamino)phenylboronic acid, overview
Localisation: membrane (EGFR tyrosine kinase)
Source tissue: A-431 cell (EGFR tyrosine kinase)
pH optimum: 7.4 (assay at)
Temperature optimum: 25 °C (assay at)
Cloning: overexpression of VEGFR-1 tyrosine kinase in Tn5 cells
Names used: EGFR tyrosine kinase; epidermal growth-factor receptor tyrosine kinase; vascular endothelial growth-factor receptor-1 tyrosine kinase; VEGFR-1 tyrosine kinase

Medinger, M.; Drevs, J. Receptor tyrosine kinases and anticancer therapy (2005), Curr. Pharm. Des., 11, 1139-1149.
Organisms: Homo sapiens
Natural substrates and products: the receptor protein tyrosine kinases are involved in cell signaling processes and signal transduction pathways in regulation of cell growth, differentiation, migration and metabolism by catalyzing protein phosphorylation and dephosphorylation, overview, EGFR tyrosine kinase regulates cell proliferation, IGFR tyrosine kinase regulates cell survival, VEGFR tyrosine kinase regulates tumor angiogenesis, mechanisms, overexpression of receptor protein tyrosine kinases in cancers
Inhibitors (-): AZD2171 (inhibits VEGFR2); CEP-7055 (inhibits VEGFR1-3); cisplatin (anti-cancer drug inhibiting receptor tyrosine kinases); doxorubicin (anti-cancer drug inhibiting receptor tyrosine kinases); erlotinib (anti-cancer drug inhibiting receptor tyrosine kinases); gefitinib (i.e. ZD1839, highly specific inhibitor of EGFR tyrosine kinase and of HER1 tyrosine kinase, clinical effects, overview); gemcitabine (anti-cancer drug inhibiting receptor tyrosine kinases); imatinib (inhibits c-Kit receptor and PDGF receptor tyrosine kinases); clinical effects of enzyme inhibitors as anti-cancer drugs, overview, inhibitory antibodies, overview; SU 11248 (inhibits VEGFR2); SU 6668 (inhibits VEGFR2 and PDGF receptor beta); vatalanib (i.e. ZK 222584 or PTK 787, inhibits VEGFR1-3); ZD6474 (inhibits VEGFR2)
Localisation: membrane; plasma membrane (EGFR tyrosine kinase, Her1 tyrosine kinase, ErbB1 tyrosine kinase)
Source tissue: breast cancer cell (overexpression of Her2-receptor); colorectal cancer cell (overexpression of VEGFR1-3); gastrointestinal tract; glioblastoma cell; EGFR is overexpressed in different cancers, overview; non-small cell lung cancer cell; ovarian cancer cell; pancreatic cancer cell; squamous cell carcinoma cell (head and neck)
Post-translational modification: glycoprotein (EGFR)
Subunits: x * 170000, EGFR; domain structure of EGFR
Molecular weight: 170000 Da (x * 170000, EGFR)
Application: pharmacology (the receptor protein tyrosine kinases are drug targets in specific treatment of tumor angiogenesis and cancer, e.g. gastrointestinal stromal tumors, drugs are such as gemcitabine, cisplatin, doxorubicin, or erlotinib)
Names used: c-Kit receptor tyrosine kinase; EGFR tyrosine kinase; epidermal growth factor receptor; ErbB1 tyrosine kinase; Her1 tyrosine kinase; IGFR tyrosine kinase; EGFR tyrosine kinase, Her1 tyrosine kinase, ErbB1 tyrosine kinase are part of the plasma membrane receptor tyrosine kinase family; receptor protein tyrosine kinase; vascular endothelial growth factor receptor; vascular endothelial growth factor receptor tyrosine kinase; VEGF factor receptor tyrosine kinase; VEGFR tyrosine kinase; VEGFR1-3

Mergler, S.; Dannowski, H.; Bednarz, J.; Engelmann, K.; Hartmann, C.; Pleyer, U. Calcium influx induced by activation of receptor tyrosine kinases in SV40-transfected human corneal endothelial cells (2003), Exp. Eye Res., 77, 485-495.
Organisms: Homo sapiens
Protein: 2 enzyme forms FGFR1 and FGFR2
Natural substrates and products: the enzyme is responsible for induction of calcium influx in corneal endothelial cells, FGF receptor tyrosine kinase activity is linked to L-type Ca2+ channel activity, overview
Metals and ions: Ca2+ (L-type Ca2+ channel activity is induced by enzyme activity regulating the Ca2+ flux and intracellular Ca2+ concentration, capacitative Ca2+ entry measurements using a fluorescent method)
Inhibitors (-): genistein; lavendustin A; enzyme inhibition leads to a reduction of capacitative calcium entry CCE in SV-40 transfected endothelial cells; tyrphostin 51
Source tissue: corneal epithelium (immortalized SV40-transfected corneal endothelial cells); endothelial cell (immortalized SV40-transfected corneal endothelial cells)
Names used: FGF receptor tyrosine kinase; FGFR; fibroblast growth factor receptor; receptor tyrosine kinase; RTK

Fang, Y.; Han, S.I.; Mitchell, C.; Gupta, S.; Studer, E.; Grant, S.; Hylemon, P.B.; Dent, P. Bile acids induce mitochondrial ROS, which promote activation of receptor tyrosine kinases and signaling pathways in rat hepatocytes (2004), Hepatology, 40, 961-971.
Organisms: Rattus norvegicus
Protein: male sprague-dawley rats
Natural substrates and products: deoxycholic acid and taurodeoxycholic acid activate insulin receptor kinase and ERBB1 kinase and subsequent ERK1/2 and AKT signaling pathways activation via induction of reactive oxygen species ROS production in mitochondria, ROS activation can be blocked by scavengers N-acetyl cysteine and Trolox, as well as cyclosporine A and bongkrekic acid
Activators (+): deoxycholic acid and taurodeoxycholic acid enhance enzyme activity by inhibition of protein tyrosine phosphatases PTPases; reactive oxygen species (deoxycholic acid and taurodeoxycholic acid activate insulin receptor kinase and ERBB1 kinase and subsequent signaling pathway activation via induction of reactive oxygen species ROS production in mitochondria, ROS activation can be blocked by scavengers N-acetyl cysteine and Trolox, as well as cyclosporine A and bongkrekic acid)
Source tissue: hepatocyte (primary cells)
Names used: epidermal growth factor receptor; ERBB1; insulin receptor; receptor tyrosine kinase

Haj, F.G.; Markova, B.; Klaman, L.D.; Bohmer, F.D.; Neel, B.G. Regulation of receptor tyrosine kinase signaling by protein tyrosine phosphatase-1B (2003), J. Biol. Chem., 278, 739-744.
Organisms: Mus musculus
Natural substrates and products: receptor tyrosine kinases are key regulators of cellular homeostasis, regulation of enzyme signaling by protein tyrosine phosphatase-1B, defects in this regulation result in increased phosphorylation of epidermal growth factor receptor and platelet-derived growth factor which can be compensated by other signaling mechanisms, overview
Source tissue: embryo; fibroblast (embryonic primary and immortalized)
Post-translational modification: phosphoprotein (activation by phosphorylation, e.g. by Erk)
Names used: Egfr; epidermal growth factor receptor; insulin receptor; leptin receptor; PDGFR; platelet-derived growth factor receptor; receptor tyrosine kinase; RTK

Meyer, A.N.; Gastwirt, R.F.; Schlaepfer, D.D.; Donoghue, D.J. The cytoplasmic tyrosine kinase Pyk2 as a novel effector of fibroblast growth factor receptor 3 activation (2004), J. Biol. Chem., 279, 28450-28457.
Organisms: Homo sapiens
Protein: 4 isozymes FGFR1-4
Natural substrates and products: activating mutations of the fibroblast growth factor receptor 3 cause skeletal dysplasias including achondroplasia, and the neonatal lethal syndromes thanatophoric dysplasia types I and II, the mutations are also involved in cancer development, e.g. in multiple myeloma, bladder carcinoma, and cervical cancer
Activators (+): FGFR2 and FGFR3 are activated by phosphorylation through non-receptor tyrosine kinase Pyk2
Localisation: membrane
Post-translational modification: phosphoprotein (FGFR2 and FGFR3, but not FGFR1 and FGFR4, are activated by phosphorylation through non-receptor tyrosine kinase Pyk2)
Variants: K650E (naturally occuring activating-mutation of the enzyme causing thanatophoric dysplasia)
Cloning: expression of wild-type FGFR1-4, FGFR3 mutant K650E, and truncated FGFR3, as well as a myristoylated enzyme form in 293T cells, cotransfection with non-receptor tyrosine kinase Pyk2
Names used: FGFR; fibroblast growth factor receptor; the enzyme is a member of the FGFR family

Mol, C.D.; Dougan, D.R.; Schneider, T.R.; Skene, R.J.; Kraus, M.L.; Scheibe, D.N.; Snell, G.P.; Zou, H.; Sang, B.C.; Wilson, K.P. Structural basis for the autoinhibition and STI-571 inhibition of c-Kit tyrosine kinase (2004), J. Biol. Chem., 279, 31655-31663.
Organisms: Homo sapiens
Protein: KIT (P10721) (juxtamembrane domain and catalytic domains of c-Kit receptor protein-tyrosine kinase, residues 544-935)
Substrates and products: ATP + a [protein]-L-tyrosine -> ADP + a [protein]-L-tyrosine phosphate (substrate binding and active structure)
Cofactors: ATP
Metals and ions: Mg2+ (coordinates with Asp810 within the c-Kit DFG motif, overview)
Inhibitors (-): enzyme performs autoinhibition via its juxtamembrane domain, structure and mechanism, overview; STI-571
Localisation: membrane (enzyme contains a juxtamembrane domain acting as a pseudosubstrate responsible for autoinhibition of the enzyme, structure overview)
Temperature optimum: 20 °C (assay at)
Crystal structure: purified recombinant His-tagged enzyme fragment, activated or autoinhibited, comprising residues 544-693 and 754-935, sitting drop vapour diffusion method, 0.005 ml active protein solution, containing 6 mg/ml protein 250 mM NaCl, MgCl2, and ATP, are mixed with 0.005 ml reservoir solution containing 18% polyethylene glycol 8000, 0.1 M MES, pH 7.1, 20°C, 50 nl autoinhibited protein solution is mixed with 50 nl reservoir solution containing 13% PEG 8000, 0.1 M HEPES, pH 7.0, co-crystallization with inhibitor STI-571 50 nl inhibitor solution and 50 nl reservoir solution containing 2 M phosphate, 0.1 M Tris, pH 8.5 are utilized, X-ray diffraction structure determination and analysis at about 1.38 A
Cloning: expression of a His-tagged enzyme fragment comprising residues 544-693 and 754-935, lacking the kinase insertion domain KID, in Spodoptera frugiperda cells
Purification: recombinant His-tagged enzyme fragment comprising residues 544-693 and 754-935 by nickel chelate affinity chromatography
Names used: c-Kit receptor protein-tyrosine kinase

Wu, J.H.; Goswami, R.; Kim, L.K.; Miller, W.E.; Peppel, K.; Freedman, N.J. The platelet-derived growth factor receptor-beta phosphorylates and activates G protein-coupled receptor kinase-2. A mechanism for feedback inhibition (2005), J. Biol. Chem., 280, 31027-31035.
Organisms: Homo sapiens
Natural substrates and products: ATP + G protein-coupled receptor kinase-2 -> ADP + phosphorylated G protein-coupled receptor kinase-2 (GRK2 activation also increases GRK2 degradation and downregulation, independent of Gbetagamma subunits and phosphoinositide 3-kinase); PDGFRbeta wild-type and mutant Y857F activate c-Src kinase
Substrates and products: ATP + G protein-coupled receptor kinase-2 -> ADP + phosphorylated G protein-coupled receptor kinase-2 (activates GRK2 by tyrosine phosphorylation at Y13, Y86, and Y92, the wild-type PDGFRbeta is 60fold more active with GRK2 than PDGFRbeta mutant Y857F, independent of Gbetagamma subunits and phosphoinositide 3-kinase)
Cofactors: ATP
Inhibitors (-): G protein-coupled receptor kinase-2 (platelet-derived growth factor-dependent GRK2 phosphorylation desensitizes the PDGF receptor-beta)
Post-translational modification: phosphoprotein (PDGFRbeta is phosphorylated by GRK2, and autophosphorylated)
Variants: Y740F/Y751F (site-directed mutagenesis, reduced activity with GRK2 compared to the wild-type enzyme, the mutant cannot recruit phosphoinositide 3-kinase); Y857F (site-directed mutagenesis, mutant shows reduced sensitivity to GRK2 inhibitory phosphorylation compared to the wild-type PDGFRbeta)
Cloning: expression of FLAG-tagged platelet-derived growth factor receptor-beta wild-type and mutants in HEK-293 cells
Names used: PDGFRbeta; platelet-derived growth factor receptor-beta

Du, X.L.; Gao, Z.; Lau, C.P.; Chiu, S.W.; Tse, H.F.; Baumgarten, C.M.; Li, G.R. Differential effects of tyrosine kinase inhibitors on volume-sensitive chloride current in human atrial myocytes: evidence for dual regulation by Src and EGFR kinases (2004), J. Gen. Physiol., 123, 427-439.
Organisms: Homo sapiens
Natural substrates and products: the enzyme is regulated in balance with protein tyrosine phosphatase, complex regulation mechanism, overview, the enzyme has increasing effect, opposing to soluble protein kinase Src, on volume-sensitive chloride current in atrial myocytes
Inhibitors (-): tyrphostin B56 (i.e. AG 556, selective EGFR and ErbB-1 kinase inhibitor, reduces volume-sensitive chloride current in atrial myocytes, is antagonized by pretreatment with VO43-)
Localisation: membrane
Source tissue: atrium; myocyte (atrial)
Names used: EGFR kinase; epidermal growth factor receptor; the enzyme is a member of receptor-mediated PTK family

McLaughlin, S.; Smith, S.O.; Hayman, M.J.; Murray, D. An electrostatic engine model for autoinhibition and activation of the epidermal growth factor receptor (EGFR/ErbB) family (2005), J. Gen. Physiol., 126, 41-53.
Organisms: Homo sapiens
Protein: EGFR (P00533) (ErbB1)
Natural substrates and products: enzyme regulation via reversible autophosphorylation, binding to plasma membrane of enzyme and enzyme-derived peptides, overview
Metals and ions: Ca2+ (ligand-binding induced dimerization enables transautophosphorylation of ErbB1 which results in enhanced intracellular cytoplasmic Ca2+ concentration activating calmodulin which reverses autoinhibition by net charge changes in the juxtamembranes)
Activators (+): Calmodulin (ligand-binding induced dimerization enables transautophosphorylation of ErbB1 which results in enhanced intracellular Ca2+ concentration activating calmodulin which reverses autoinhibition by net charge changes in the juxtamembranes)
Inhibitors (-): autoinhibition mechanism based on a structural model including the 2 juxtamembranes and the protein tyrosine kinase domain binding electrostatically to acidic lipids in the plasma membrane restricting access to the substrate tyrosines, reversible by ligand-binding induced dimerization and subsequent transautophosphorylation and Ca2+/calmodulin induced net charge changes in the juxtamembranes
KM: lipid ligand-binding kinetics of ErbB1, plasma membrane binding kinetics of enzyme-derived peptides, overview
Localisation: membrane
Post-translational modification: phosphoprotein (ligand-binding induced dimerization enables transautophosphorylation of ErbB1 which results in enhanced intracellular Ca2+ concentration activating calmodulin which reverses autoinhibition by net charge changes in the juxtamembranes, activation)
Subunits: dimer (ligand-binding induced dimerization); ligand-binding induced dimerization enables transautophosphorylation of ErbB1 which results in enhanced intracellular Ca2+ concentration activating calmodulin which reverses autoinhibition by net charge changes in the juxtamembranes, activation, structural model
Cloning: expressed in COS-1 cells
Names used: Egfr; epidermal growth factor receptor; ERBB1; the enzymes belong to the epidermal growth factor receptor family, i.e. EGFR/ErbB family

Werry, T.D.; Gregory, K.J.; Sexton, P.M.; Christopoulos, A. Characterization of serotonin 5-HT2C receptor signaling to extracellular signal-regulated kinases 1 and 2 (2005), J. Neurochem., 93, 1603-1615.
Organisms: Homo sapiens
Substrates and products: serotonin 5-HT2c receptor signaling is largely independent from receptor tyrosine kinase activity
Inhibitors (-): tyrphostin AG1478 (EGFR-specific antagonist)
Names used: Egfr; EGFR tyrosine kinase; receptor tyrosine kinase

Wang, C.; Buck, D.C.; Yang, R.; Macey, T.A.; Neve, K.A. Dopamine D2 receptor stimulation of mitogen-activated protein kinases mediated by cell type-dependent transactivation of receptor tyrosine kinases (2005), J. Neurochem., 93, 899-909.
Organisms: Homo sapiens
Natural substrates and products: platelet-derived growth factor receptor or epidermal growth factor receptor transactivation via recombinant dopamine D2 receptor is required for activation of extracellular signal-regulated kinases, i.e. ERKs
Activators (+): platelet-derived growth factor receptor or epidermal growth factor receptor transactivation via recombinant dopamine D2 receptor
Inhibitors (-): tyrphostin A9 (PDGF receptor-specific); tyrphostin AG 1478 (inhibition of EGF receptor); tyrphostin AG 370 (PDGF receptor-specific); Wortmannin
Localisation: membrane
Source tissue: HEK-293 cell; NS20Y cell
Post-translational modification: phosphoprotein (activation of platelet-derived growth factor receptor and epidermal growth factor receptor)
Names used: EGF receptor; epidermal growth factor receptor; PDGF receptor; platelet-derived growth factor receptor; receptor tyrosine kinase

Varkondi, E.; Schaefer, E.; Boekoenyi, G.; Gyoekeres, T.; Oerfi, L.; Petak, I.; Pap, A.; Szokoloczi, O.; Keri, G.; Schwab, R. Comparison of ELISA-based tyrosine kinase assays for screening EGFR inhibitors (2005), J. Recept. Signal Transduct. Res., 25, 45-56.
Organisms: Homo sapiens
Natural substrates and products: ATP + a [protein]-L-tyrosine -> ADP + a [protein]-L-tyrosine phosphate
Substrates and products: ATP + [poly-(Glu,Tyr)1:4] -> ADP + [poly-(Glu,Tyr)1:4]-tyrosine phosphate (synthetic substrate)
Cofactors: ATP
Inhibitors (-): gefitinib (specific inhibition of EGFR-TK); PD153035 (specific inhibition of EGFR-TK, IC50 is 0.00329 mM with 1 U of purified EGFR-TK from A431 cells)
IC50: 0.00329 mM for PD153035 (specific inhibition of EGFR-TK, IC50 is 0.00329 mM with 1 U of purified EGFR-TK from A431 cells)
KM: kinetics of wild-type EGFR-TK from A431 cells and recombinant EGFR-TK from Sf9 cells
Specific activity: development of a specific ELISA-based phosphotyrosine detection
Source tissue: A-431 cell; brain tumor cell (overexpression of EGFR-TK); breast cancer cell (overexpression of EGFR-TK); colonic cancer cell (overexpression of EGFR-TK); lung cancer cell (overexpression of EGFR-TK); ovarian cancer cell (overexpression of EGFR-TK)
pH optimum: 7.4 (assay at)
Temperature optimum: 37 °C (assay at)
Cloning: expression of EGFR-TK in Spodoptera frugiperda Sf9 cells using the baculovirus infection system
Purification: EGFR-TK from A431 cells by affinity chromatography
Names used: EGFR tyrosine kinase; EGFR-TK; epidermal growth factor receptor tyrosine kinase